DHCR7 (7-dehydrocholesterol reductase)
Homo sapiens, PhosphoSitePlus regulatory sites

Protein type: EC 1.3.1.21; Lipid Metabolism - steroid biosynthesis; Membrane protein, integral; Membrane protein, multi-pass; Oxidoreductase
UniProt: Q9UBM7

Modified sites with a known effect (1):
- S14 phosphorylation: PNIPKAKsLDGVTND | function: enzymatic activity, induced | PMID 27520299
